A human disease entry

[Genes]
  FKRP (fukutin related protein)

[Pathways]
  Mannose type O-glycan biosynthesis (hsa00515)

The disease described above: Congenital muscular dystrophy type 1C
KEGG disease H01961
Category: Inherited metabolic disorder

Congenital muscular dystrophy type 1C (MDC1C) is a form of congenital muscular dystrophy with secondary laminin-2 (merosin) deficiency and abnormal glycosylation of alpha-dystroglycan. MDC1C is caused by mutations in the FKRP gene. Clinical manifestations include inability to walk, muscle hypertrophy, marked elevation of serum creatine kinase, and normal brain structure and function.

[Parent group]
  Muscular dystrophy-dystroglycanopathy type B
  Congenital muscular dystrophies (CMD/MDC)
  Muscular dystrophy-dystroglycanopathy

[Classification]
  Human diseases in ICD-11 classification > 08 Diseases of the nervous system > Diseases of neuromuscular junction or muscle > Primary disorders of muscles > 8C70  Muscular dystrophy

[Comment]
  Elevation of serum creatine kinase

[Cross-references]
  ICD-11: 8C70.6
  MeSH: D058494
  OMIM: 606612

[References]
  Brockington M et al. Mutations in the fukutin-related protein gene (FKRP) cause a form of congenital muscular dystrophy with secondary laminin alpha2 deficiency and abnormal glycosylation of alpha-dystroglycan. Am J Hum Genet 69:1198-209 (2001) doi:10.1086/324412
  Topaloglu H et al. FKRP gene mutations cause congenital muscular dystrophy, mental retardation, and cerebellar cysts. Neurology 60:988-92 (2003) doi:10.1212/01.WNL.0000052996.14099.DC
